Reaction: a long-chain fatty acyl-CoA + NADPH = NADP(+) + a long-chain fatty aldehyde + CoA
Not balanced or not checked.
Compounds:
- a long-chain fatty acyl-CoA (MNXM146118; chebi:83139), C22H31N7O17P3S*, charge -4, SMILES [*]C(=O)SCCNC(=O)CCNC(=O)[C@H](O)C(C)(C)COP(=O)([O-])OP(=O)([O-])OC[C@H]1O[C@@H](N2C=NC3=C2N=CN=C3N)[C@H](O)[C@@H]1OP(=O)([O-])[O-]
- NADPH (MNXM738702; chebi:57783), C21H26N7O17P3, charge -4, SMILES NC(=O)C1=CN([C@@H]2O[C@H](COP(=O)([O-])OP(=O)([O-])OC[C@H]3O[C@@H](N4C=NC5=C4N=CN=C5N)[C@H](OP(=O)([O-])[O-])[C@@H]3O)[C@@H](O)[C@H]2O)C=CC1
- NADP(+) (MNXM5; chebi:58349), C21H25N7O17P3, charge -3, SMILES NC(=O)C1=CC=C[N+]([C@@H]2O[C@H](COP(=O)([O-])OP(=O)([O-])OC[C@H]3O[C@@H](N4C=NC5=C4N=CN=C5N)[C@H](OP(=O)([O-])[O-])[C@@H]3O)[C@@H](O)[C@H]2O)=C1
- a long-chain fatty aldehyde (MNXM726974; chebi:17176), CHO*, charge 0, SMILES [*]C=O
- CoA (MNXM727276; chebi:57287), C21H32N7O16P3S, charge -4, SMILES CC(C)(COP(=O)([O-])OP(=O)([O-])OC[C@H]1O[C@@H](N2C=NC3=C2N=CN=C3N)[C@H](O)[C@@H]1OP(=O)([O-])[O-])[C@@H](O)C(=O)NCCC(=O)NCCS

The same reaction in each source database:
- Rhea: a long-chain fatty aldehyde + NADP(+) + CoA = a long-chain fatty acyl-CoA + NADPH + H(+)

Names: long-chain-fatty-acyl-CoA reductase
EC numbers: 1.2.1.50 (long-chain-fatty-acyl-CoA reductase)
Source identifiers: Rhea 15437
MetaNetX MNXR165737
